Relations of Homo sapiens MIF-AS1 in Comparative Toxicogenomics Database, through Pathway Commons

MIF-AS1 is affected by acrylamide [PMID 32763439]; aristolochic acid A [PMID 33212167]; sodium arsenite [PMID 34032870].